MNXR169955: reaction in the MetaNetX namespace

Reaction: UDP (MNXM1102128) + lithocholoyl-24-O-(beta-D-glucuronate) (MNXM745098) = UDP-alpha-D-glucuronate (MNXM1104890) + lithocholate (MNXM741060)
Mass and charge balanced.
Compounds:
- UDP (MNXM1102128; chebi:58223), C9H11N2O12P2, charge -3, SMILES O=C1C=CN([C@@H]2O[C@H](COP(=O)([O-])OP(=O)([O-])[O-])[C@@H](O)[C@H]2O)C(=O)N1
- lithocholoyl-24-O-(beta-D-glucuronate) (MNXM745098; chebi:136902), C30H47O9, charge -1, SMILES C[C@H](CCC(=O)O[C@@H]1O[C@H](C(=O)[O-])[C@@H](O)[C@H](O)[C@H]1O)[C@H]1CC[C@H]2[C@@H]3CC[C@@H]4C[C@H](O)CC[C@]4(C)[C@H]3CC[C@]12C
- UDP-alpha-D-glucuronate (MNXM1104890; chebi:58052), C15H19N2O18P2, charge -3, SMILES O=C1C=CN([C@@H]2O[C@H](COP(=O)([O-])OP(=O)([O-])O[C@H]3O[C@H](C(=O)[O-])[C@@H](O)[C@H](O)[C@H]3O)[C@@H](O)[C@H]2O)C(=O)N1
- lithocholate (MNXM741060; chebi:29744), C24H39O3, charge -1, SMILES C[C@H](CCC(=O)[O-])[C@H]1CC[C@H]2[C@@H]3CC[C@@H]4C[C@H](O)CC[C@]4(C)[C@H]3CC[C@]12C

The same reaction in each source database:
- Rhea 52952: lithocholate + UDP-alpha-D-glucuronate = lithocholoyl-24-O-(beta-D-glucuronate) + UDP
